Regulon: SMb20014 regulon
Organism: Agrobacterium tumefaciens str. C58 (Cereon)
Source: RegPrecise 3
Regulator type: Transcription factor
Regulation mode: repressor
Size: 5 genes in 1 operons
Method: comparative genomics reconstruction; positions are relative to the first gene's start codon
Biological process: Sugar utilization
Regulator family: LacI
Regulator locus tag: Atu4373
Regulog: SMb20014 - Rhizobiales

Regulated operons:
Operon SMc20018-SMc20017-SMb20016-SMb20015-SMb20014
  Sites: ATATGAAACCGGTTACATTT at -73 (score 6.2); CGATGTAAACGGTTTCATCG at -51 (score 6)
  SMc20018 (Atu4369): Sugar ABC transporter, substrate-binding protein
  SMc20017 (Atu4370): Sugar ABC transporter, ATP-binding protein
  SMb20016 (Atu4371): Sugar ABC transporter, inner membrane protein
  SMb20015 (Atu4372): Sugar ABC transporter, inner membrane protein
  SMb20014 (Atu4373): Transcriptional regulator, LacI family
